TOR1A (torsin family 1, member A (torsin A))
Signalling relations curated in SPIKE. Organism: Homo sapiens.

Interacts with: LRRC7 (Y2H) [PMID 15767459, 17145710]; DYNC1H1 (Y2H) [PMID 17145710, 17353931]; DHCR7 (Y2H) [PMID 17145710, 17353931]; H2AX (IP) [PMID 20000738]; CNIH4 (Y2H) [PMID 17145710, 17353931]; TOR1AIP2 (Y2H) [PMID 15767459, 17145710]